ModelSEED biochemistry: compounds

2-(5Z,8Z,11Z,14Z)-eicosatetraenoyl-sn-glycero-3-phospho-L-serine (cpd40923): formula C26H43NO9P, charge -1; SMILES CCCCC/C=C\C/C=C\C/C=C\C/C=C\CCCC(=O)O[C@H](CO)COP(=O)([O-])OC[C@H]([NH3+])C(=O)[O-]; InChIKey ITIDLBCKKSNAPK-RRJHOXOUSA-M; synonyms (2S,8R,14Z,17Z,20Z,23Z)-2-azaniumyl-8-(hydroxymethyl)-5-oxido-10-oxo-4,6,9-trioxa-5-phosphanonacosa-14,17,20,23-tetraen-1-oate 5-oxide; 2-(5Z,8Z,11Z,14Z)-icosatetraenoyl-sn-glycero-3-phospho-L-serine(1-); LPS 0:0/20:4(omega-6)(1-); ChEBI 77830; reaction: H2O + 1-hexadecanoyl-2-(5Z,8Z,11Z,14Z-eicosatetraenoyl)-sn-glycero-3-phospho-L-serine => H+ + Palmitate + 2-(5Z,8Z,11Z,14Z)-eicosatetraenoyl-sn-glycero-3-phospho-L-serine (rxn51339)
1-hexadecanoyl-2-propionyl-sn-glycero-3-phosphocholine (cpd40924): formula C27H54NO8P, charge 0; SMILES CCCCCCCCCCCCCCCC(=O)OC[C@H](COP(=O)([O-])OCC[N+](C)(C)C)OC(=O)CC; InChIKey NYXYISVRSYAJDW-RUZDIDTESA-N; synonyms (2R)-3-(hexadecanoyloxy)-2-(propionyloxy)propyl 2-(trimethylazaniumyl)ethyl phosphate; (2R)-3-(palmitoyloxy)-2-(propionyloxy)propyl 2-(trimethylammonio)ethyl phosphate; 1-hexadecanoyl-2-propanoyl-sn-glycero-3-phosphocholine; 1-palmitoyl-2-propanoyl-sn-glycero-3-phosphocholine; PC(16:0/3:0); ChEBI 77831; reaction: H2O + 1-hexadecanoyl-2-propionyl-sn-glycero-3-phosphocholine => H+ + Propionate + 1-Palmitoylglycerophosphocholine (rxn51340)
1-hexadecanoyl-2-butanoyl-sn-glycero-3-phosphocholine (cpd40925): formula C28H56NO8P, charge 0; SMILES CCCCCCCCCCCCCCCC(=O)OC[C@H](COP(=O)([O-])OCC[N+](C)(C)C)OC(=O)CCC; InChIKey FFLOXQLYEUNLJS-AREMUKBSSA-N; synonyms (2R)-2-(butyryloxy)-3-(hexadecanoyloxy)propyl 2-(trimethylazaniumyl)ethyl phosphate; (2R)-2-(butyryloxy)-3-(palmitoyloxy)propyl 2-(trimethylammonio)ethyl phosphate; 1-hexadecanoyl-2-butyryl-sn-glycero-3-phosphocholine; 1-palmitoyl-2-butyryl-sn-glycero-3-phosphocholine; ChEBI 77832; reaction: H2O + 1-hexadecanoyl-2-butanoyl-sn-glycero-3-phosphocholine => H+ + Butyrate + 1-Palmitoylglycerophosphocholine (rxn51341)
1-hexadecanoyl-2-pentanoyl-sn-glycero-3-phosphocholine (cpd40926): formula C29H58NO8P, charge 0; SMILES CCCCCCCCCCCCCCCC(=O)OC[C@H](COP(=O)([O-])OCC[N+](C)(C)C)OC(=O)CCCC; InChIKey GJOJUVBYCFSGJT-HHHXNRCGSA-N; synonyms (2R)-3-(hexadecanoyloxy)-2-(pentanoyloxy)propyl 2-(trimethylazaniumyl)ethyl phosphate; (2R)-3-(palmitoyloxy)-2-(pentanoyloxy)propyl 2-(trimethylammonio)ethyl phosphate; PC(16:0/5:0); ChEBI 77833; reaction: H2O + 1-hexadecanoyl-2-pentanoyl-sn-glycero-3-phosphocholine => H+ + Valerate + 1-Palmitoylglycerophosphocholine (rxn51342)
3,8'-biflaviolin (cpd40927): formula C20H8O10, charge -2; SMILES O=C1C(=O)[C-](c2c(O)cc(O)c3c2C(=O)C([O-])=CC3=O)C(=O)c2c(O)cc(O)cc21; InChIKey JWMBVGBMJKYTAV-UHFFFAOYSA-M; synonyms 4,6',8'-trihydroxy-1',4',5,8-tetraoxo-1',4',5,8-tetrahydro-1,2'-binaphthalene-2,3',7-triolate; ChEBI 77840; reaction: O2 + H+ + 2 Flaviolin + 2 reduced [2Fe-2S]-[ferredoxin] <=> 2 H2O + 3,8'-biflaviolin + 2 oxidized [2Fe-2S]-[ferredoxin] (rxn49735)
N-acyl (9Z,12Z)-octadecadienoate octadecasphin-4E-enine (cpd40930): formula C37H67NO5R, charge 0; SMILES CCCCC/C=C\C/C=C\CCCCCCCC(=O)O*C(=O)N[C@@H](CO)[C@H](O)/C=C/CCCCCCCCCCCCC; synonyms N-acyl (9Z,12Z)-octadecadienoate Ceramide; N-acyl linoleate sphingosine; ChEBI 77888; reaction: O2 + N-acyl (9Z,12Z)-octadecadienoate octadecasphin-4E-enine <=> N-acyl (9R)-hydroperoxy-(10E,12Z)-octadecadienoate octadecasphing-4E-enine (rxn51349)
N-acyl-(9R,10R)-epoxy-(13R)-hydroxy-(11E)-octadecenoate (4E)-octadecasphin-4-enine (cpd40933): formula C37H67NO7R, charge 0; SMILES CCCCCCCCCCCCC/C=C/[C@@H](O)[C@H](CO)NC(=O)*OC(=O)CCCCCCC[C@H]1O[C@@H]1/C=C/[C@H](O)CCCCC; synonyms N-acyl 9R,10R-epoxy-13R-hydroxy-(11E)-octadecenoate Ceramide; N-acyl 9R,10R-epoxy-13R-hydroxy-(11E)-octadecenoate sphingosine; ChEBI 77891; reaction: N-acyl (9R)-hydroperoxy-(10E,12Z)-octadecadienoate octadecasphing-4E-enine <=> N-acyl-(9R,10R)-epoxy-(13R)-hydroxy-(11E)-octadecenoate (4E)-octadecasphin-4-enine (rxn51350)
9(R)-hydroxy-(10E,12Z)-octadecadienoate (cpd40935): formula C18H31O3, charge -1; SMILES CCCCC/C=C\C=C\[C@H](O)CCCCCCCC(=O)[O-]; InChIKey NPDSHTNEKLQQIJ-WXUVIADPSA-M; synonyms (9R)-hydroxy(10E,12Z)-octadecadienoate; (9R)-hydroxy(10E,12Z)-octadecadienoate(1-); (9R,10E,12Z)-9-hydroxyoctadeca-10,12-dienoate; 9(R)-HODE; MetaCyc CPD-24623; ChEBI 77895; reaction: O2 + Linoleate + reduced [NADPH--hemoprotein reductase] <=> H2O + H+ + 9(R)-hydroxy-(10E,12Z)-octadecadienoate + oxidized [NADPH--hemoprotein reductase] (rxn53323)
an anthocyanidin 3-O-[2-O-(4-coumaroyl)-alpha-L-rhamnosyl-(1->6)-beta-D-glucoside] 5-O-beta-D-glucoside (cpd40936): formula C42H44O21R2, charge 0; SMILES *c1cc(-c2[o+]c3cc([O-])cc(O[C@@H]4O[C@H](CO)[C@@H](O)[C@H](O)[C@H]4O)c3cc2O[C@@H]2O[C@H](CO[C@@H]3O[C@@H](C)[C@H](OC(=O)C=Cc4ccc(O)cc4)[C@@H](O)[C@H]3O)[C@@H](O)[C@H](O)[C@H]2O)cc(*)c1O; ChEBI 77901; reaction: UDP-glucose + an anthocyanidin 3-O-[2-O-(4-coumaroyl)-alpha-L-rhamnosyl-(1->6)-beta-D-glucoside] <=> UDP + H+ + an anthocyanidin 3-O-[2-O-(4-coumaroyl)-alpha-L-rhamnosyl-(1->6)-beta-D-glucoside] 5-O-beta-D-glucoside (rxn50411)
9R-hydroperoxy(5Z,7E,11Z,14Z)-eicosatetraenoate (cpd40937): formula C20H31O4, charge -1; SMILES CCCCC/C=C\C/C=C\C[C@H](/C=C/C=C\CCCC(=O)[O-])OO; InChIKey LIYCOTUUWOESJK-AZFZJQGOSA-M; synonyms (5Z,7E,9R,11Z,14Z)-9-hydroperoxyicosa-5,7,11,14-tetraenoate; (9R)-hydroperoxy-(5Z,7E,11Z,14Z)-icosatetraenoate; ChEBI 77913; reaction: O2 + Arachidonate => 9R-hydroperoxy(5Z,7E,11Z,14Z)-eicosatetraenoate (rxn51351)
7R-hydroxy-5S,6S-epoxy-(8Z,11Z,14Z)-eicosatrienoate (cpd40938): formula C20H31O4, charge -1; SMILES CCCCC/C=C\C/C=C\C/C=C\[C@H](O)[C@H]1O[C@H]1CCCC(=O)[O-]; InChIKey RBULXUYPQCFJSA-CJSXLYMMSA-M; synonyms 4-{(2S,3S)-3-[(1R,2Z,5Z,8Z)-1-hydroxytetradeca-2,5,8-trien-1-yl]oxiran-2-yl}butanoate; ChEBI 77919; reaction: 5(S)-HPETE <=> 7R-hydroxy-5S,6S-epoxy-(8Z,11Z,14Z)-eicosatrienoate (rxn51352)
cyanidin 3-O-[6-O-(6-O-4-hydroxycinnamoyl-beta-D-glucosyl)-2-O-beta-D-xylosyl-beta-D-galactoside] (cpd40939): formula C41H43O22, charge -1; SMILES O=c1cc2oc(-c3ccc(O)c(O)c3)c(O[C@@H]3O[C@H](CO[C@@H]4O[C@H](C[O+]=C([O-])C=Cc5ccc(O)cc5)[C@@H](O)[C@H](O)[C@H]4O)[C@H](O)[C@H](O)[C@H]3O[C@@H]3OC[C@@H](O)[C@H](O)[C@H]3O)cc-2c(=O)[cH-]1; InChIKey DYTIPKHTTKWBTK-AHMSEWCKSA-M; synonyms 2-(3,4-dihydroxyphenyl)-3-({6-O-[(2E)-3-(4-hydroxyphenyl)prop-2-enoyl]-beta-D-glucopyranosyl-(1->6)-[beta-D-xylopyranosyl-(1->2)]-beta-D-galactopyranosyl}oxy)chromenium-5,7-diolate; ChEBI 77931; reaction: p-Coumaroyl-D-glucose + cyanidin 3-O-(6-O-beta-D-glucosyl-2-O-beta-D-xylosyl-beta-D-galactoside) <=> H+ + beta-D-Glucose + cyanidin 3-O-[6-O-(6-O-4-hydroxycinnamoyl-beta-D-glucosyl)-2-O-beta-D-xylosyl-beta-D-galactoside] (rxn50385)
an anthocyanidin 5-O-beta-D-glucoside 3-O-beta-D-sambubioside (cpd40940): formula C32H36O19R2, charge 0; SMILES *c1cc(-c2[o+]c3cc([O-])cc(O[C@@H]4O[C@H](CO)[C@@H](O)[C@H](O)[C@H]4O)c3cc2O[C@@H]2O[C@H](CO)[C@@H](O)[C@H](O)[C@H]2O[C@@H]2OC[C@@H](O)[C@H](O)[C@H]2O)cc(*)c1O; ChEBI 77944; reaction: UDP-glucose + an anthocyanidin 3-O-beta-D-sambubioside <=> UDP + H+ + an anthocyanidin 5-O-beta-D-glucoside 3-O-beta-D-sambubioside (rxn50388)
an anthocyanidin 3-O-sophoroside (cpd40942): formula C27H28O15R2, charge 0; SMILES *c1cc(-c2[o+]c3cc(O)cc([O-])c3cc2O[C@@H]2O[C@H](CO)[C@@H](O)[C@H](O)[C@H]2O[C@@H]2O[C@H](CO)[C@@H](O)[C@H](O)[C@H]2O)cc(*)c1O; ChEBI 77946; reaction: UDP-glucose + an anthocyanidin 3-O-beta-D-glucoside <=> UDP + H+ + an anthocyanidin 3-O-sophoroside (rxn50389)
1-O-alkylglycerol (cpd40945): formula C3H7O3R, charge 0; SMILES *OCC(O)CO; ChEBI 77997; reaction: a 1,2-diacyl-sn-glycero-3-phosphocholine + 1-O-alkylglycerol <=> 1-O-alkyl-3-acylglycerol + a monoacyl-sn-glycero-3-phosphocholine (rxn51925)
N-dodecanoyl-(4R)-hydroxysphinganine (cpd40946): formula C30H61NO4, charge 0; SMILES CCCCCCCCCCCCCC[C@@H](O)[C@@H](O)[C@H](CO)NC(=O)CCCCCCCCCCC; InChIKey NGPJDSJKORHGMX-LXQNXJGFSA-N; synonyms N-[(2S,3S,4R)-1,3,4-trihydroxyoctadecan-2-yl]dodecanamide; N-dodecanoyl-4-R-hydroxyoctadecasphinganine; N-dodecanoyl-4-hydroxysphingosine; N-lauroyl-4-hydroxysphingosine; N-lauroylphytosphingosine; ChEBI 78001; reaction: H2O + N-dodecanoyl-(4R)-hydroxysphinganine <=> ddca + Phytosphingosine (rxn51364)
1-O-methyl (5Z,8Z,10E,12R,14Z)-hydroperoxyiecosatetraenoate (cpd40948): formula C21H34O4, charge 0; SMILES CCCCC/C=C\C[C@H](/C=C/C=C\C/C=C\CCCC(=O)OC)OO; InChIKey BCEKIAHCCATNGN-MSTIVACSSA-N; synonyms methyl (5Z,8Z,10E,12R,14Z)-12-hydroperoxyicosa-5,8,10,14-tetraenoate; methyl (5Z,8Z,10E,12R,14Z)-hydroperoxyicosatetraenoate; ChEBI 78034; reaction: O2 + 1-O-methyl-(5Z,8Z,11Z,14Z)-eicosatetraenoate => 1-O-methyl (5Z,8Z,10E,12R,14Z)-hydroperoxyiecosatetraenoate (rxn51366)
1-O-methyl-(12S)-hydroperoxy-(5Z,8Z,10E,14Z)-eicosatetraenoate (cpd40949): formula C21H34O4, charge 0; SMILES CCCCC/C=C\C[C@@H](/C=C/C=C\C/C=C\CCCC(=O)OC)OO; InChIKey BCEKIAHCCATNGN-NTDAYINTSA-N; synonyms methyl (5Z,8Z,10E,12S,14Z)-12-hydroperoxyicosa-5,8,10,14-tetraenoate; methyl (5Z,8Z,10E,12S,14Z)-hydroperoxyicosatetraenoate; ChEBI 78035; reaction: O2 + 1-O-methyl-(5Z,8Z,11Z,14Z)-eicosatetraenoate => 1-O-methyl-(12S)-hydroperoxy-(5Z,8Z,10E,14Z)-eicosatetraenoate (rxn51367)
1-O-methyl-(13S)-hydroperoxy-(9Z,11E)-octadecadienoate (cpd40950): formula C19H34O4, charge 0; SMILES CCCCC[C@@H](/C=C/C=C\CCCCCCCC(=O)OC)OO; InChIKey WWBBEXJQOOTEIL-QGWXGPBYSA-N; synonyms methyl (9Z,11E,13S)-13-hydroperoxyoctadeca-9,11-dienoate; methyl (9Z,11E,13S)-hydroperoxyoctadecadienoate; ChEBI 78040; reaction: O2 + 1-O-methyl-(9Z,12Z)-octadecadienoate => 1-O-methyl-(13S)-hydroperoxy-(9Z,11E)-octadecadienoate (rxn51438)
1-O-(9Z)-octadecenoyl-2-O-acetyl-sn-glycero-3-phosphocholine (cpd40952): formula C28H54NO8P, charge 0; SMILES CCCCCCCC/C=C\CCCCCCCC(=O)OC[C@H](COP(=O)([O-])OCC[N+](C)(C)C)OC(C)=O; InChIKey WHHNGIKQIRHPSY-ZYRNGQCSSA-N; synonyms (2R)-2-acetoxy-3-[(9Z)-octadec-9-enoyloxy]propyl 2-(trimethylazaniumyl)ethyl phosphate; 1-(9Z)-octadecenoyl-2-acetyl-sn-glycero-3-phosphocholine; 1-(9Z-octadecenoyl)-2-acetyl-sn-glycero-3-phosphocholine; PC(18:1(9Z)/2:0); PC(18:1/2:0); ChEBI 78044; reaction: H2O + 1-O-(9Z)-octadecenoyl-2-O-acetyl-sn-glycero-3-phosphocholine => H+ + Oleate + 2-acetyl-sn-glycero-3-phosphocholine (rxn51368)
2-acetyl-sn-glycero-3-phosphocholine (cpd40953): formula C10H22NO7P, charge 0; SMILES CC(=O)O[C@H](CO)COP(=O)([O-])OCC[N+](C)(C)C; InChIKey ZHRISDYJXKPXAW-SNVBAGLBSA-N; synonyms (2R)-2-acetoxy-3-hydroxypropyl 2-(trimethylazaniumyl)ethyl phosphate; LPC(0:0/2:0); PC(0:0/2:0); ChEBI 78045; reaction: H2O + 1-O-(9Z)-octadecenoyl-2-O-acetyl-sn-glycero-3-phosphocholine => H+ + Oleate + 2-acetyl-sn-glycero-3-phosphocholine (rxn51368)
(12S)-hydroperoxy-(5Z,8Z,10E)-eicosatrienoate (cpd40954): formula C20H33O4, charge -1; SMILES CCCCCCCC[C@@H](/C=C/C=C\C/C=C\CCCC(=O)[O-])OO; InChIKey ZLHPNDMOGUYMCS-JSHAMEQDSA-M; synonyms (5Z,8Z,10E,12S)-12-hydroperoxyicosa-5,8,10-trienoate; (5Z,8Z,10E,12S)-hydroperoxyicosatrienoate(1-); ChEBI 78046; reaction: O2 + (5Z,8Z,11Z)-eicosatrienoate => (12S)-hydroperoxy-(5Z,8Z,10E)-eicosatrienoate (rxn51369)
(12S)-hydroperoxy-(8Z,10E,14Z)-eicosatrienoate (cpd40955): formula C20H33O4, charge -1; SMILES CCCCC/C=C\C[C@@H](/C=C/C=C\CCCCCCC(=O)[O-])OO; InChIKey CZOASFIZEHMKCK-ONNNWOQGSA-M; synonyms (8Z,10E,12S,14Z)-12-hydroperoxyicosa-8,10,14-trienoate; (8Z,10E,12S,14Z)-hydroperoxyicosatrienoate; ChEBI 78047; reaction: O2 + 8,11,14-Icosatrienoate => (12S)-hydroperoxy-(8Z,10E,14Z)-eicosatrienoate (rxn51370)
10R-hydroperoxy-(6Z,8E,12Z)-octadecatrienoate (cpd40957): formula C18H29O4, charge -1; SMILES CCCCC/C=C\C[C@H](/C=C/C=C\CCCCC(=O)[O-])OO; InChIKey NBHLHVQEXIPLAI-NHRFXGAXSA-M; synonyms (6Z,8E,10R,12Z)-10-hydroperoxyoctadeca-6,8,12-trienoate; (6Z,8E,10R,12Z)-hydroperoxyoctadecatrienoate(1-); ChEBI 78070; reaction: O2 + Gamolenic acid => 10R-hydroperoxy-(6Z,8E,12Z)-octadecatrienoate (rxn51372)